MNXR198482: lipopolysaccharide heptosyltransferase II

Reaction: ADP-L-glycero-beta-D-manno-heptose + L-alpha-D-Hep-(1->5)-[alpha-Kdo-(2->4)]-alpha-Kdo-(2->6)-lipid A (E. coli) = alpha-Hep-(1->3)-alpha-Hep-(1->5)-[alpha-Kdo-(2->4)]-alpha-Kdo-(2->6)-lipid A (E. coli) + H(+) + ADP
Mass and charge balanced.
Compounds:
- ADP-L-glycero-beta-D-manno-heptose (MNXM1108522; chebi:61506), C17H25N5O16P2, charge -2, SMILES NC1=C2N=CN([C@@H]3O[C@H](COP(=O)([O-])OP(=O)([O-])O[C@@H]4O[C@H]([C@@H](O)CO)[C@@H](O)[C@H](O)[C@@H]4O)[C@@H](O)[C@H]3O)C2=NC=N1
- L-alpha-D-Hep-(1->5)-[alpha-Kdo-(2->4)]-alpha-Kdo-(2->6)-lipid A (E. coli) (MNXM2680; chebi:61502), C117H208N2O45P2, charge -6, SMILES CCCCCCCCCCCCCC(=O)O[C@H](CCCCCCCCCCC)CC(=O)O[C@@H]1[C@@H](NC(=O)C[C@@H](CCCCCCCCCCC)OC(=O)CCCCCCCCCCC)[C@H](OC[C@H]2O[C@H](OP(=O)([O-])[O-])[C@H](NC(=O)C[C@H](O)CCCCCCCCCCC)[C@@H](OC(=O)C[C@H](O)CCCCCCCCCCC)[C@@H]2O)O[C@H](CO[C@]2(C(=O)[O-])C[C@@H](O[C@]3(C(=O)[O-])C[C@@H](O)[C@@H](O)[C@@H]([C@H](O)CO)O3)[C@@H](O[C@H]3O[C@H]([C@@H](O)CO)[C@@H](O)[C@H](O)[C@@H]3O)[C@@H]([C@H](O)CO)O2)[C@H]1OP(=O)([O-])[O-]
- alpha-Hep-(1->3)-alpha-Hep-(1->5)-[alpha-Kdo-(2->4)]-alpha-Kdo-(2->6)-lipid A (E. coli) (MNXM1363945; metacycM:CPD0-930), C124H220N2O51P2, charge -6, SMILES CCCCCCCCCCCCCC(=O)O[C@H](CCCCCCCCCCC)CC(=O)O[C@@H]1[C@@H](NC(=O)C[C@@H](CCCCCCCCCCC)OC(=O)CCCCCCCCCCC)[C@H](OC[C@H]2O[C@H](OP(=O)([O-])[O-])[C@H](NC(=O)C[C@H](O)CCCCCCCCCCC)[C@@H](OC(=O)C[C@H](O)CCCCCCCCCCC)[C@@H]2O)O[C@H](CO[C@]2(C(=O)[O-])C[C@@H](O[C@]3(C(=O)[O-])C[C@@H](O)[C@@H](O)[C@@H]([C@H](O)CO)O3)[C@@H](O[C@H]3O[C@H]([C@@H](O)CO)[C@@H](O)[C@H](O[C@H]4O[C@H]([C@H](O)CO)[C@@H](O)[C@H](O)[C@@H]4O)[C@@H]3O)[C@@H]([C@H](O)CO)O2)[C@H]1OP(=O)([O-])[O-]
- H(+) (MNXM1; mnx:PROTON), H, charge 1, SMILES [H+]
- ADP (MNXM40333; chebi:456216), C10H12N5O10P2, charge -3, SMILES NC1=NC=NC2=C1N=CN2[C@@H]1O[C@H](COP(=O)([O-])OP(=O)([O-])[O-])[C@@H](O)[C@H]1O
EC numbers: 2.4.99.24 (lipopolysaccharide heptosyltransferase II)

The same reaction in each source database:
- MetaCyc RXN0-5061: ADP-L-glycero-beta-D-manno-heptose + alpha-Hep-(1->5)-[alpha-Kdo-(2->4)]-alpha-Kdo-(2->6)-lipid A (E. coli) => alpha-Hep-(1->3)-alpha-Hep-(1->5)-[alpha-Kdo-(2->4)]-alpha-Kdo-(2->6)-lipid A (E. coli) + ADP + H+
